URM1 (Homo sapiens): relations recorded in Comparative Toxicogenomics Database

URM1 is affected by all-trans-retinoic acid [PMID 33167477]; atrazine [PMID 22378314]; cadmium dichloride [PMID 23741332, 26472689]; ivermectin [PMID 32959892]; perfluorohexanesulfonic acid [PMID 25812627]; perfluorononanoic acid [PMID 25812627]; perfluorooctane-1-sulfonic acid [PMID 25812627]; perfluorooctanoic acid [PMID 25812627]; sunitinib [PMID 31533062]; valproic acid [PMID 23179753].